Organism: Homo sapiens
Source: miRTarBase
Content: experimentally tested microRNA to target interactions; genes are those of the organism named

Repressed targets with strong evidence (1):
- ABL1 (ABL proto-oncogene 1, non-receptor tyrosine kinase): Flow, Immunohistochemistry, Luciferase reporter assay, Western blot; PMID 24223753

Weak evidence from HITS-CLIP, PMID 19536157 (4):
MYORG SLFN12 STK35 TAOK1

Weak evidence from HITS-CLIP, PMID 23313552 (4):
- SETD1A (SET domain containing 1A, histone lysine methyltransferase)
- CHST6 (carbohydrate sulfotransferase 6)
- ITGA3 (integrin subunit alpha 3)
- TBXA2R (thromboxane A2 receptor)

Weak evidence from HITS-CLIP, PMID 23824327 (9):
ATL3, CCNF, CD40LG, CLPB, FNBP1, HOXB5, HOXD11, P3H2, RSRC1

Weak evidence from HITS-CLIP, PMID 27418678 (1):
- KIF3B (kinesin family member 3B)

Weak evidence from HITS-CLIP, PMID 28735896 (1):
ETV3

Weak evidence from PAR-CLIP, PMID 20371350 (18):
- ANKRD52 (ankyrin repeat domain 52)
- CC2D1B (coiled-coil and C2 domain containing 1B)
- CDADC1 (cytidine and dCMP deaminase domain containing 1)
- COL1A2 (collagen type I alpha 2 chain)
- CRMP1 (collapsin response mediator protein 1)
- DCAF7 (DDB1 and CUL4 associated factor 7)
- DIPK2B (divergent protein kinase domain 2B)
- HNRNPAB (heterogeneous nuclear ribonucleoprotein A/B)
- IWS1 (interacts with SUPT6H, CTD assembly factor 1)
- LINC02907 (long independently transcribed non-coding RNA 2907)
- LPCAT3 (lysophosphatidylcholine acyltransferase 3)
- PRELP (proline and arginine rich end leucine rich repeat protein)
- RAP1GAP2 (RAP1 GTPase activating protein 2)
- RPP25 (ribonuclease P/MRP subunit p25)
- RUNX3 (RUNX family transcription factor 3)
- THRA (thyroid hormone receptor alpha)
- VPS37D (VPS37D subunit of ESCRT-I)
- ZBTB7A (zinc finger and BTB domain containing 7A)

Weak evidence from PAR-CLIP, PMID 21572407 (2):
- ORMDL3 (ORMDL sphingolipid biosynthesis regulator 3)
- TRIM44 (TRIM family member 44)

Weak evidence from PAR-CLIP, PMID 22012620 (2):
- AR (androgen receptor)
- PHC1 (polyhomeotic homolog 1)

Weak evidence from PAR-CLIP, PMID 22100165 (2):
- WNT9B (Wnt family member 9B)
- XPO6 (exportin 6)

Weak evidence from PAR-CLIP, PMID 22291592 (1):
- PADI1 (peptidyl arginine deiminase 1)

Weak evidence from PAR-CLIP, PMID 23446348 (3):
DIRAS2, GDI1, MAP7D1

Weak evidence from PAR-CLIP, PMID 23592263 (145):
ABCC6 ACTB ADCY9 AFF2 AGO2 AIP ANK1 ANKRD13B ARIH1 ATXN7L3 B3GALNT2 BDNF-AS BRPF1 BTG2 CALML3 CALR CAMK2A CCDC77 CCL22 CITED4 CLIP2 CST9 CSTF2 DDA1 DDX6
DLGAP3 DTX2 DUSP7 DYRK2 EFNA3 EMID1 ERC1 FBXO40 FGFR4 FN3K FOSL1 GATA6 GATAD2A GDF5-AS1 GP5 GRINA GRWD1 HACD2 HACE1 HAND2 HHIP IGF1R ILK IRX2-DT KBTBD3
KHSRP KLHL28 LDOC1 LINGO3 LNPK LRP3 LRRC45 LRRC58 MAT1A MEN1 METTL6 MEX3A MGAT5B MRE11 MTHFR MYL12A NAA50 NACC1 NDOR1 NDUFA5 NEUROD2 NFASC NHERF2 NKAPD1 NLGN2
NRGN NXN ONECUT3 OR2C3 PARS2 PEDS1 PEDS1-UBE2V1 PGPEP1 PIEZO1 PIN1 PISD PKM PKNOX2 PLEKHA3 PNPLA6 POC1A POLD3 POTEG POTEM PPFIA3 PRP4K PRRC2A PRRC2B PRRT2 PRX
PSME3 PTPRF QSOX2 RAB15 RGP1 RICTOR RNF157 RPRD2 RPRM RPS6KA4 RREB1 RTBDN SACK1H SALL2 SCARF2 SERBP1 SF3B3 SIX3 SLC26A9 SLC35H1 SLC47A1 SLC48A1 SLC4A2 SNX19 SORCS2
SPATA6 STK11 STK38 STMN3 STOML3 SUMO1 SUV39H1 TARDBP TFAP2B THSD4 TIGD5 TOR2A TSPYL4 UBE2N UBE2V1 UBE4B USP22 WAC WEE1 ZNF562

Weak evidence from PAR-CLIP, PMID 24398324 (5):
- CCDC50 (coiled-coil domain containing 50)
- CREB3L2 (cAMP responsive element binding protein 3 like 2)
- PCGF3 (polycomb group ring finger 3)
- PHLDA3 (pleckstrin homology like domain family A member 3)
- RAB11FIP4 (RAB11 family interacting protein 4)

Weak evidence from PAR-CLIP, PMID 26701625 (49):
FBRS, UBE2Z, AMOTL1, PLEKHM1, SZRD1, ZFP36, HOXC8, MYH14, E2F4, ADGRL1, SETD5, KCNH2, SCAMP2, ATPAF1, FOXO6, TRAPPC10, ECE1, ARPP19, NGFR, CPSF7, CELF1, EIF4G1, PTPA, SUSD6, LARP1,
MAP2K7, UBL5, ARL2, HSP90AB1, STK4, UBTF, FKBP8, TGFBR3L, CASTOR2, PPP1R9B, KMT2D, CNOT12, SLC7A5, TMEM54, R3HDM4, AP2M1, SMTN, SLC2A4RG, SFN, CBX6, SRF, HSPG2, SENP2, PSAP

Weak evidence from PAR-CLIP, PMID 27292025 (7):
- CCSER2 (coiled-coil serine rich protein 2)
- MNT (MAX network transcriptional repressor)
- OTUD4 (OTU deubiquitinase 4)
- PHB2 (prohibitin 2)
- TLN1 (talin 1)
- TMEM184B (transmembrane protein 184B)
- TRIP13 (thyroid hormone receptor interactor 13)

microRNA: hsa-miR-4723-5p
